AQP4 (aquaporin 4)
Homo sapiens, PhosphoSitePlus regulatory sites

Protein type: Channel, misc.; Membrane protein, integral; Membrane protein, multi-pass; Transporter; Transporter, aquaporin family
UniProt: A0A5F9ZHR4

Modified sites with a known effect (4):
- S180 phosphorylation: TIFASCDsKRTDVTG | domain MIP | function: activity, inhibited | process: cell motility, altered | note: mutation of this site (S180A) increases invasion of tumor cells; reduces water permeability | PMID 19761816
- S276 phosphorylation: AAQQTKGsYMEVEDN | function: intracellular localization | note: translocation to cell surface | PMID 26013827
- S331 phosphorylation: XLEDRTEsRQDSLEL | function: intracellular localization | PMID 35625560
- S335 phosphorylation: RTESRQDsLELSSDF | function: intracellular localization | PMID 35625560
